3-Oxo-delta4-steroid (cpd00474) in ModelSEED biochemistry

formula C19H28O, charge 0, mass 272.0; SMILES CC12CCCC1C1CC=C3CC(=O)CCC3(C)C1CC2; InChIKey BTWXCZBMTLSXQW-UHFFFAOYSA-N

KEGG C00619

Formed in:
- 3-Oxo-delta5-steroid <=> 3-Oxo-delta4-steroid (rxn01914, EC 5.3.3.1)
- 3-Oxo-5beta-steroid + A <=> 3-Oxo-delta4-steroid + AH2 (rxn06203, EC 1.3.99.6)
- 3-Oxo-5alpha-steroid + A <=> 3-Oxo-delta4-steroid + AH2 (rxn06204, EC 1.3.99.5)